microRNA: hsa-miR-671-3p
Species: Homo sapiens
Database: miRTarBase
Content: experimentally tested microRNA to target interactions; genes are those of the organism named

Weak evidence from CLASH, PMID 23622248 (8):
- HDGF (heparin binding growth factor)
- GJC1 (gap junction protein gamma 1)
- KIFAP3 (kinesin associated protein 3)
- CHPF2 (chondroitin polymerizing factor 2)
- TMEM223 (transmembrane protein 223)
- DIS3L (DIS3 like exosome 3'-5' exoribonuclease)
- UBFD1 (ubiquitin family domain containing 1)
- ERGIC2 (ERGIC and golgi 2)

Weak evidence from HITS-CLIP, PMID 23824327 (3):
- ATG14 (autophagy related 14)
- FADS1 (fatty acid desaturase 1)
- TASOR (transcription activation suppressor)

Weak evidence from PAR-CLIP, PMID 21572407 (1):
- PIP5K1A (phosphatidylinositol-4-phosphate 5-kinase type 1 alpha)

Weak evidence from PAR-CLIP, PMID 23592263 (2):
SORCS2, YAE1

Weak evidence from PAR-CLIP, PMID 27292025 (1):
- DFFA (DNA fragmentation factor subunit alpha)
